Reaction: L-Cysteine + Acceptor <-> L-Alanine + S-sulfanyl-acceptor (SABIO-RK)

Arabidopsis thaliana: cysteine desulfurase (EC 2.8.1.7).
  - Acceptor + L-Cysteine => S-sulfanyl-acceptor + L-Alanine; rate law Hill Cooperativity; recombinant; pH 8, 37 °C; concentration(Pyridoxal phosphate) 1e-05 M, Vmax 3.533e-07 ± 2.833e-08 mol s^-1 g^-1, Vmax/S_half(L-Cysteine) 0.0004833 ± 9.167e-05 l g^-1 s^-1, S_half(L-Cysteine) 0.00073 ± 8e-05 M, concentration(L-Cysteine) 0 to 0.002 M, Hill coefficient(L-Cysteine) 1.7 ± 0.3
Arabidopsis thaliana: cysteine desulfurase (EC 2.8.1.7), NIFS1 (O49543), FH (Q9ZR07). Source: Structural and functional studies of the mitochondrial cysteine desulfurase from Arabidopsis thaliana (PMID 22511606).
  - L-Cysteine + Acceptor => S-sulfanyl-acceptor + L-Alanine; tissue leaf; activated by Frataxin; cofactor Pyridoxal phosphate; rate law Hill Cooperativity; recombinant; pH 8, 37 °C; concentration(L-Cysteine) 0 to 0.002 M, Vmax/S_half(L-Cysteine) 0.001405 ± 0.000205 l g^-1 s^-1, concentration(Pyridoxal phosphate) 1e-05 M, Vmax 6.183e-07 ± 4.833e-08 mol s^-1 g^-1, Hill coefficient(L-Cysteine) 1 ± 0.2, S_half(L-Cysteine) 0.00044 ± 3e-05 M
Arabidopsis thaliana: cysteine desulfurase (EC 2.8.1.7), NFS2 (Q93WX6). Source: CpSufE activates the cysteine desulfurase CpNifS for chloroplastic Fe-S cluster formation (PMID 16455656).
  - Acceptor + L-Cysteine => S-sulfanyl-acceptor + L-Alanine; tissue leaf; cofactor Pyridoxal phosphate; rate law Michaelis-Menten; pH 7.4, 25 °C; concentration(Pyridoxal phosphate) 1e-05 M, Km(L-Cysteine) 0.0001 ± 2e-05 M, Vmax 2.167e-08 ± 3.333e-09 mol s^-1 g^-1, concentration(L-Cysteine) 1e-05 to 0.02 M
  - L-Cysteine + Acceptor => L-Alanine + S-sulfanyl-acceptor; tissue leaf; activated by CpSufE; cofactor Pyridoxal phosphate; rate law Michaelis-Menten; pH 7.4, 25 °C; concentration(CpSufE) 0.09 mg/ml, Km(L-Cysteine) 4.3e-05 ± 1.1e-05 M, concentration(unknown compound) 0.11 mg/ml, Vmax 9.167e-07 ± 3.333e-08 mol s^-1 g^-1, concentration(L-Cysteine) 1e-05 to 0.02 M, concentration(Pyridoxal phosphate) 1e-05 M
Bacillus subtilis: cysteine desulfurase (EC 2.8.1.7). Source: Kinetic analysis of the bisubstrate cysteine desulfurase SufS from Bacillus subtilis (PMID 20822158).
  - L-Cysteine + Acceptor => L-Alanine + S-sulfanyl-acceptor; rate law Ping Pong Bi Bi; recombinant; pH 7.4; Km(L-Cysteine) 8.6e-05 ± 1e-06 M, kcat/Km(L-Cysteine) 1.01e+04 M^-1 s^-1, concentration(L-Cysteine) 1.25e-05 to 0.0005 M, concentration(Acceptor) 1.3e-08 to 2e-05 M, Vmax 1.928e-05 ± 2.2e-06 mol s^-1 g^-1, Km(Acceptor) 3e-06 ± 3e-07 M, kcat/Km(Acceptor) 2.9e+05 M^-1 s^-1, concentration(unknown compound) 2.7e-07 M, kcat 0.87 ± 0.09 s^-1
  - Acceptor + L-Cysteine => S-sulfanyl-acceptor + L-Alanine; inhibited by Alkylated protein; rate law Inhibition; recombinant; pH 7.4; IC50(Alkylated protein) 3.7e-07 ± 1e-08 M, concentration(Alkylated protein) 0 to 5.5e-06 M, concentration(Acceptor) 1.3e-05 M, Vmax 1.268e-05 ± 9.667e-07 mol s^-1 g^-1, Hill coefficient(Alkylated protein) 1.9 ± 0.1, concentration(unknown compound) 2.7e-07 M
Mus musculus: selenocysteine lyase (EC 4.4.1.16), Scly (Q9JLI6). Source: cDNA cloning, purification, and characterization of mouse liver selenocysteine lyase. Candidate for selenium delivery protein in selenoprotein synthesis (PMID 10692412).
  - Acceptor + L-Cysteine => L-Alanine + S-sulfanyl-acceptor; tissue liver; cofactor Pyridoxal phosphate; recombinant; pH 9; kcat/Km(L-Cysteine) 1.1 M^-1 s^-1, Km(L-Cysteine) 0.0052 M, Vmax 1.233e-07 mol s^-1 g^-1, kcat 0.0058 s^-1
Mycobacterium tuberculosis: cysteine desulfurase (EC 2.8.1.7), iscS (P9WQ71). Source: The cysteine desulfurase IscS of Mycobacterium tuberculosis is involved in iron-sulfur cluster biogenesis and oxidative stress defence (PMID 24548275).
  - L-Cysteine + Acceptor => S-sulfanyl-acceptor + L-Alanine; cofactor Pyridoxal phosphate; rate law Michaelis-Menten; recombinant; pH 7.5, 37 °C; Km(L-Cysteine) 0.0061 M, concentration(Pyridoxal phosphate) 0.00025 M, concentration(unknown compound) 0.0001 mg/ml, concentration(L-Cysteine) 0.0005 to 0.1 M, Vmax 5.167e-06 mol s^-1 g^-1